A compound

Properties:
* Formula: C17H25N3O17P2
* Exact mass: 605.0659
* Mol weight: 605.34

Reactions:
* UDP-N-acetyl-alpha-D-glucosamine + NAD+ <=> this compound + NADH + H+ (R10785, EC 1.1.1.374)
* UDP-2-acetamido-3-amino-2,3-dideoxy-alpha-D-glucopyranose + 2-Oxoglutarate <=> this compound + L-Glutamate (R12936, EC 2.6.1.122)

This compound is UDP-2-acetamido-3-dehydro-2-deoxy-alpha-D-glucopyranose.
KEGG compound C20849

Cross-references:
* PubChem: 254741315
